Caption: Schematic draw demonstrates that increased flux through the hexosamine biosynthetic pathway leads to enhanced O-GlcNAcylation of eNOS in condition of high glucose, which interferes with eNOS-Ser1177 phosphorylation by Akt to reduce histamine-induced, NO-dependent dilation of skeletal muscle arterioles. GFAT: glutamine fructose-6-phosphate amidotransferase, O-GlcNAc: O-linked attachment of N-acetyl-glucosamine, OGT: O-linked N-acetylglucosaminyl-transferase.
Paper: Activation of hexosamine pathway impairs nitric oxide (NO)-dependent arteriolar dilations by increased protein O-GlcNAcylation. Timea Beleznai, et al. Vascul Pharmacol. ;56(3-4):115-121. PMC3351206, F5
Pathway figure: Activation of hexosamine pathway impairs nitric oxide (NO)-dependent arteriolar dilations by increased protein O-GlcNAcylation
